# T-box(Met) regulon

Organism: Clostridium phytofermentans ISDg
Source: RegPrecise 3
Regulator type: RNA regulatory element
Size: 1 genes in 1 operons
Method: comparative genomics reconstruction; positions are relative to the first gene's start codon

Regulated operons:
Operon metS
  Element: AAAATGCTGAGAAAA... at -416 (score 87.1)
  metS: Methionyl-tRNA synthetase (EC 6.1.1.10)

Biological process: Amino acid metabolism
Effector: Met-tRNA
Regulator family: RF00230
Regulog: T-box(Met) - Clostridiaceae
